Text mining of the figure suggests these Homo sapiens genes: GSK3B, BMAL1, PER2, CRY2, JUNB, PER1, EGR1, ELK1

Caption: Schematic outline of intracellular Ras signaling pathways in the suprachiasmatic nucleus (SCN) regulating circadian clockwork. Solid lines show the signal pathways observed in the SCN, and broken lines indicate hypothetical pathways observed in other neuronal systems. Glutamate/NMDA and brain-derived neurotrophic factor (BDNF)/TrkB are the major ligand–receptor systems within SCN involved in the light-induced phase shifting circadian clock. The light stimuli at night induce glutamate and BDNF release, which result in activation of NMDA receptors (with a subsequent influx of Ca2+, activating the Ca2+-calmodulin kinase II) and TrkB receptor that in turn stimulates Ras. Ras is also negatively regulated by the circadian protein SCN circadian oscillatory protein (SCOP). Ras activates ERK1,2 pathway, which couples to transcriptional factors CREB and Elk-1 phosphorylation, that regulate the transcription of the immediate early genes sFos, JunB, and EGR1, clock protein Per1, the regulator of ERK1,2 pathway MAPK phosphatase 1 (MKP-1). Enhanced Ras signaling via ERK1,2 also activates ETS-p300 transcriptional complex, which in turn regulates circadian clock proteins modulator glycogen synthase kinase-3 beta (GSK-3β). Other abbreviations are explained in manuscript. Please note: Ras downstream effector pathways other than RAF kinase, such as PI3 kinase and Ral/GDF have been omitted for reasons of simplicity and lack of specific information in the SCN.
Paper: Ras Activity Tunes the Period and Modulates the Entrainment of the Suprachiasmatic Clock. Tsvetan Serchov, et al. Front Neurol. 2017;8:264. PMC5465238, Figure 1
Pathway figure: Schematic outline of intracellular Ras signaling pathways in the suprachiasmatic nucleus (SCN) regulating circadian clockwork
